Cbx5 (MGI:MGI:109372)
GO-CAM causal activity model. Organism: Mus musculus.

Annotated activities:
- Cbx5 has chromatin binding [direct assay: PMID 10318760]
- Cbx5 has histone reader activity; input PR:000045397 [physical interaction: PMID 16127177]
- Cbx5 has identical protein binding; input Cbx5 [physical interaction: PMID 8978696]
- Cbx5 acts causally upstream of or within negative regulation of DNA-templated transcription [direct assay: PMID 10562550]
- Cbx5 has protein binding; input Smarca4 [physical interaction: PMID 8978696]
- Cbx5 has protein binding; input Trim28 [physical interaction: PMID 8978696]
- Cbx5 has protein binding; input Atrx [physical interaction: PMID 8978696]
- Cbx5 has protein binding; input Cbx1 [physical interaction: PMID 8978696]
- Cbx5 has protein binding [physical interaction: PMID 15322135]
- Cbx5 has protein binding; input Trim24 [physical interaction: PMID 10562550]
- Cbx5 has protein binding; input Spata24; occurs in spermatocyte [physical interaction: PMID 18418073]
- Cbx5 has protein binding; input Adnp [physical interaction: PMID 17222401]
Other statements:
- Cbx5 (located in chromocenter) [direct assay: PMID 17284516]
- Cbx5 (located in heterochromatin (part of myelinating Schwann cell)) [direct assay: PMID 15070898]
- Cbx5 (located in heterochromatin) [direct assay: PMID 10318760]
- Cbx5 (located in kinetochore) [direct assay: PMID 14519686]
- Cbx5 (located in nucleolus) [direct assay: PMID 10318760]
- Cbx5 (located in nucleus) [direct assay: PMID 17284516]